EC 1.5.1.31: berberine reductase (BRENDA)
Synonyms: (R)-canadine synthase, (S)-tetrahydroprotoberberine oxidase, STOX
KEGG pathways: Biosynthesis of secondary metabolites; Isoquinoline alkaloid biosynthesis

Bauer, W.; Zenk, M.H. Formation of (R)-configurated tetrahydroberberine alkaloids in vivo and in vitro (1991), Tetrahedron Lett., 32, 487-490.
Organisms: Corydalis cava
Natural substrates and products: berberine + NADPH <=> canadine + NADP+ ((R)-tetrahydroberberines are formed from protoberberines by a highly stereoselective reduction system)
Substrates and products: 7,8-dihydroberberine + NADPH <=> canadine + NADP+ (at 64% of the activity with palmatine and NADPH); berberine + NADH <=> canadine + NAD+ (at 59% of the activity with palmatine. At 15% of the activity with berberine and NADPH); berberine + NADPH <=> canadine + NADP+ (at 59% of the activity with palmatine and NADPH); columbamine + NADPH <=> ? + NADP+ (at 39% of the activity with palmatine and NADPH); coptisine + NADPH <=> ? + NADP+ (at 47% of the activity with palmatine and NADPH); dehydroscoulerine + NADPH <=> ? + NADP+ (at 5% of the activity with palmatine and NADPH); dihydrosinactine + NADPH <=> ? + NADP+ (at 52% of the activity with palmatine and NADPH); jatrorrhizine + NADPH <=> ? + NADP+ (at 25% of the activity with palmatine and NADPH); palmatine + NADPH <=> ? + NADP+
Cofactors: NADH (at 15% of the activity with NADPH); NADP+; NADPH
Source tissue: bulb
pH optimum: 7.5
Temperature optimum: 30 °C

Galanie, S.; Smolke, C. Optimization of yeast-based production of medicinal protoberberine alkaloids (2015), Microb. Cell Fact., 14, 144 .
Organisms: Berberis wilsoniae
Natural substrates and products: (R)-canadine + 2 NADP+ -> berberine + 2 NADPH + H+
Cofactors: NADP+
Variants: recombinant coexpression of enzyme STOX and six other enzymes, including the three membrane-bound enzymes: the flavin-dependent oxidase berberine bridge enzyme, the cytochrome P450 canadine synthase, and a cytochrome P450 reductase, in Saccharomyces cerevisiae results in protoberberine alkaloid production from a simple benzylisoquinoline alkaloid precursor rac-norlaudanosoline. Improvement of flux through the pathway, by methods including enzyme variant screening, genetic copy number variation, and culture optimization, leading to an over 70fold increase in canadine titer up to 1.8 mg/l
Cloning: codon-optimized gene yBwSTOX is expressed in Saccharomyces cerevisiae from plasmid pCS3203, coexpression with 6 other enzyme required for production of protoberberine
Application: synthesis (heterologous production of berberine and the optimization of the engineered biosynthetic pathway from rac-norlaudanosoline to (S)-canadine in yeast involving the recombinant berberine reductase)
Names used: (S)-tetrahydroprotoberberine oxidase; STOX